Regulon: FlrR regulon
Organism: Lactococcus lactis subsp. cremoris SK11
Source: RegPrecise 3
Regulator type: Transcription factor
Regulation mode: repressor
Size: 1 genes in 1 operons
Method: comparative genomics reconstruction; positions are relative to the first gene's start codon
Biological process: Drug resistance
Regulator family: TetR
Regulator locus tag: LACR_1608
Regulog: FlrR - Streptococcaceae

Regulated operons:
- flrR. Site: CGTTACACTTGAAACT at -96 (score 5.7). Genes: flrR (LACR_1608): Predicted drug resistance ranscriptional regulator, TetR family.
